SNHG17 (Homo sapiens): relations recorded in Comparative Toxicogenomics Database
This database curates links between chemicals and genes. Its gene-to-gene pairs are inferred by rule, often only because both genes are linked to the same chemical, so the cited papers may not show a direct effect.

SNHG17 has its expression controlled by EGF [PMID 24758408].
SNHG17 has its state changed by AQP7 [PMID 11972053, 32406909]; AQP9 [PMID 11972053, 19341753, 32406909]; AS3MT [PMID 28537708, 32406909]; CTSL [PMID 23968587, 32406909]; GSTO1 [PMID 16930657, 32406909]; PNP [PMID 12928150, 19248796, 32406909]; SLCO1B1 [PMID 16479312, 32406909].
SNHG17 is affected by 17beta-estradiol [PMID 24758408, 31614463]; acrylamide [PMID 32763439]; aflatoxin B1 [PMID 27153756]; aristolochic acid A [PMID 33212167]; arsenite(3-) [PMID 32406909]; benzo[a]pyrene [PMID 27901495]; bisphenol A [PMID 29275510, 30903817]; cisplatin [PMID 27392435]; cyclosporin A [PMID 27989131]; dicrotophos [PMID 28302478]; methylmercury chloride [PMID 28001369]; perfluorononanoic acid [PMID 32588087]; propofol [PMID 35238236]; silicon dioxide [PMID 25351596, 25895662]; temozolomide [PMID 31758290]; thapsigargin [PMID 29453283]; tunicamycin [PMID 29453283]; valproic acid [PMID 25979313].
SNHG17 is in a complex with G3BP1.